Organism: Gemmatimonas aurantiaca (strain DSM 14586 / JCM 11422 / NBRC 100505 / T-27)

Sub-pathway: 5-aminolevulinate from L-glutamyl-tRNA(Glu)
Step 2 of 2: Glutamate-1-semialdehyde 2,1-aminomutase, gene hemL (GAU_1175), UniProt C1A7K7, EC 5.4.3.8
  (S)-4-amino-5-oxopentanoate = 5-aminolevulinate [RHEA:14265]
  Cofactors: pyridoxal 5'-phosphate
  Location: Cytoplasm
  Evidence for the pathway: by sequence model

Pathway: protoporphyrin-IX biosynthesis (porphyrin-containing compound metabolism) in Gemmatimonas aurantiaca (strain DSM 14586 / JCM 11422 / NBRC 100505 / T-27).
